EC 3.1.11.1: exodeoxyribonuclease I (BRENDA) (part 1 of 4)
Reaction: Exonucleolytic cleavage in the 3'- to 5'- direction to yield nucleoside 5'-phosphates
Class: Hydrolases > Acting on ester bonds > Exodeoxyribonucleases producing 5′-phosphomonoesters
Synonyms: 3'5' exonuclease, 30–50 ssExo, DNA deoxyribophosphodiesterase, DNA polymerase I, dRPase, E. coli exonuclease I, EC 3.1.4.25, Escherichia coli exonuclease I, Exo I, Exo1, EXO1b, ExoI, exonuclease 1, exonuclease 1b, exonuclease I, exonuxlease 1, hEXO1, More, OsEXO1, PF2046, PfuExo I, PhoExo I, phosphodiesterase, Pol BI, POlB1, SbcB15, single-strand DNA 3'-5' exonuclease, single-strand-specific 3'-5' exonuclease, single-stranded DNA-specific 3'-5' exonuclease I, Sso polB1, SSO0552, tthb178, WRN

Protein:
- Escherichia coli, Homo sapiens, Saccharomyces cerevisiae, Mus musculus, Saccharomyces cerevisiae BY4741, Pyrococcus furiosus, Pyrococcus horikoshii, Pyrococcus horikoshii DSM 12428, Human alphaherpesvirus 1 [Brody 1991, Phillips 1988, Phillips 1987, Genschel 2000, Silberstein 1987, Brody 1986, Brody 1985, Bassett 1984, Prasher 1983, Mackay 1974, Ray 1974, Yajko 1974, Lehman 1966, Lehman 1964, Viswanathan 2001, Schmutte 2001, Breyer 2000, Feschenko 2003, Burdett 2001, Werner 2005, El-Shemerly 2005, Nakada 2004, Bardwell 2004, Hersh 2006, Misra 2006]
- further papers [Yang 2008, Wang 2008, Zhu 2008, Segurado 2008, Dherin 2009, Vallur 2008, Nimonkar 2008, Lu 2009, Nakai 2011, Eid 2010, Vallur 2010a, Bahmed 2011, Vallur 2010b, Sertic 2011, Komori 2000, Miyazono 2014, Tang 2004, Lawler 2018]
- C57BL/6J mice; Mus musculus, Mus musculus C57/BL6J [Klapacz 2009]
- diverse genotypes, overview; Saccharomyces cerevisiae, Saccharomyces cerevisiae SK1 [Keelagher 2011]
- several enzyme forms in the cell; Escherichia coli, Homo sapiens [Surtees 2004]
- several wild-type and mutant strains; Saccharomyces cerevisiae [Cotta-Ramusino 2005]
- strains FC29, FC40, SMR4608, SMR593, SMR868, SS778, LMM1001, LMM997, CGSC8563 and MDF01-MDF11; Escherichia coli K-12 [Ramirez-Santos 2009]
- dpo1 (P26811); Saccharolobus solfataricus, Saccharolobus solfataricus P2 [Lou 2004, Lou 2003]
- EXO1 (P39875); Saccharomyces cerevisiae [Tran 2007, Goellner 2015, Wang 2018]
- EXO1 (Q60GC1) (L. cv. Nipponbare); Oryza sativa [Furukawa 2008]
- EXO1 (Q9UQ84); Homo sapiens [El-Shemerly 2008, Orans 2011, Liberti 2011, Keijzers 2015, Keijzers 2016, Goellner 2015, Keijzers 2018]
- exoA (P37454); Bacillus subtilis, Bacillus subtilis 168 [Redrejo-Rodriguez 2016]
- PF2046 (Q8TZE9); Pyrococcus furiosus [Tori 2013]
- sbcB (P04995); Escherichia coli [Busam 2008, Yao 2007, Lu 2008, Korada 2013]
- TTHB178 (Q53VZ1); Thermus thermophilus, Thermus thermophilus HB8 / ATCC 27634 / DSM 579 [Shimada 2010]

Reaction and mechanism:
- Exonucleolytic cleavage in the 3'- to 5'- direction to yield nucleoside 5'-phosphates (mechanism); Escherichia coli [Breyer 2000]
- Exonucleolytic cleavage in the 3'- to 5'- direction to yield nucleoside 5'-phosphates (study of interaction between enzyme and mismatch repair proteins MLH1, MLH2 and MLH3. The enzyme binds strongly to MLH1 and forms an immunoprecipitable complex with MLH1/MLH2 in vivo); Homo sapiens [Schmutte 2001]
- Exonucleolytic cleavage in the 3'- to 5'- direction to yield nucleoside 5'-phosphates (the enzyme is involved in mismatch repair and participates directly in somatic hypermutation and class-switch recombination); Mus musculus [Bardwell 2004]

Natural substrates and products:
- Exo1 is involved in 5' strand resection. Sgs1 and Exo1 can act independently to remove the 5' strand. Exo1 promotes resection in the absence of Dna2. Dna2 and Exo1 nucleases process 5' strands at a DSB; Saccharomyces cerevisiae [Zhu 2008]
- Exo1 possesses both 5'-3' exonuclease and 5' flap endonuclease activities; Saccharomyces cerevisiae, Saccharomyces cerevisiae SK1 [Keelagher 2011]
- Exo1-null mutant, is impaired in the excision step of mismatch repair. Absence of Exo1 activity diminishes/completely eliminates O6-methylguanines-induced apoptosis. Ablation of Exo1 function renders Mgmt-null cells just as resistant to alkylation-induced cytotoxicity as wild-type cells. Exo1 defect leads to a variable tissue-specific alkylation resistance phenotype. Mgmt-/- Exo1-/- mice show decreased alkylation-induced splenic atrophy, decreased alkylation-induced apoptosis in thymus and spleen tissues and decreased alkylation-induced bone marrow ablation compared with that in Mgmt-/- animals; Mus musculus, Mus musculus C57/BL6J [Klapacz 2009]
- Ku restricts the access of the enzyme to DNA ends. DNA with ends occluded by the DNA end-joining factor Ku70-Ku80 is a suitable substrate for long-range 5'->3' resection when a nick is introduced at a locale proximal to one of the Ku-bound DNA ends; Saccharomyces cerevisiae [Wang 2018]
- OsEXO1 interacts with DNA polymerase lambda and replication protein A subunits. OsEXO1 plays an important role in both cell proliferation and UV-damaged nuclear DNA repair pathway under dark conditions; Oryza sativa [Furukawa 2008]
- endogenous hEXO1 interacts with XPA; Homo sapiens [Sertic 2011]
- hEXO1 does not exhibit endonuclease activity on 5'-flaps bearing structures formed by CTG or CGG repeats, although it can excise these substrates. hEXO1 is not affected by the stem-loops formed by CTG repeats interrupting duplex regions adjacent to 5'-flaps, but the enzymes is inhibited by G4 structures formed by CGG repeats in analogous positions; Homo sapiens [Vallur 2010a]
- role for the single-stranded exonuclease in guarding the genome against mutagenesis by removing excess single-stranded DNA that, if left, leads to SOS induction and PolIV-dependent mutagenesis; Escherichia coli [Hersh 2006]
- ssDNA-binding protein stimulates ExoI by recruiting the enzyme to its substrate and provides a structural paradigm for understanding ssDNA-binding protein's organizational role in genome maintenance; Escherichia coli [Lu 2008]
- the enzyme has 5'-3' double stranded DNA exonuclease and flap endonuclease activities. The enzyme functions to excise the daughter strand after mispair recognition. Additionally, the enzyme functions in end resection during recombination. However, it is not absolutely required for end resection during recombination in vivo; Saccharomyces cerevisiae, Homo sapiens [Goellner 2015]
- the enzyme has 5'->3' exonuclease activity, as well as 5' structure specific DNA endonuclease activity and 5'->3' RNase H activity; Homo sapiens [Keijzers 2018]
- the enzyme is associated to Mlh1 and binds to mutating V regions of DNA in BL2 cells; Mus musculus [Bardwell 2004]
- the enzyme is involved in repair of DNA which is damaged by UV radiation, the constitutive enzyme is phosphorylated and rapidly degraded upon arrest of DNA replication in S phase via the ubiquitin-proteasome pathway, regulation, overview; Homo sapiens [El-Shemerly 2005]
- the enzyme is part of the mismatch repair complex, Exo1 processes stalled replication forks and counteracts fork reversal in checkpoint-defective rad53 mutant cells by resecting newly synthesized chains and resolving the sister chromatid junctions that cause regression of collapsed forks, mechanism modeling, overview; Saccharomyces cerevisiae [Cotta-Ramusino 2005]
- the enzyme is part of the mismatch repair machinery, MMR, the replication factors PCNA and RFC modulate the directionality of the enzyme-mediated excision in DNA mismatch repair, complex components and reaction process, overview; Escherichia coli [Surtees 2004]
- yeast Exo1 interacts with human MLH1 through its Mlh1 interacting protein box (R-SK-[Y/F]-F-motif). A mutant of MLH1 targeted at site S2 (Mlh1-E682A) behaves as a hypomorphic form of Exo1. The site S2 in Mlh1 mediates Exo1 recruitment in order to optimize mismatch repair-dependent mutation avoidance; Saccharomyces cerevisiae [Dherin 2009]
- 3'-end 3'-dAMP-labeled (5R,6S)-thymine glycol-thymidine duplex + H2O -> ?; Bacillus subtilis, Bacillus subtilis 168 [Redrejo-Rodriguez 2016]
- 3'-end 3'-dAMP-labeled 1,N6-ethenoadenine-thymidine duplex + H2O -> ?; Bacillus subtilis, Bacillus subtilis 168 [Redrejo-Rodriguez 2016]
- 3'-end 3'-dAMP-labeled 5,6-dihydrothymine-adenosine duplex + H2O -> ?; Bacillus subtilis, Bacillus subtilis 168 [Redrejo-Rodriguez 2016]
- 3'-end 3'-dAMP-labeled 5,6-dihydrouracil-guanine duplex + H2O -> ?; Bacillus subtilis, Bacillus subtilis 168 [Redrejo-Rodriguez 2016]
- 3'-end 3'-dAMP-labeled 5-hydroxycytosine-guanine duplex + H2O -> ?; Bacillus subtilis, Bacillus subtilis 168 [Redrejo-Rodriguez 2016]
- 3'-end 3'-dAMP-labeled 7,8-dihydro-8-oxoguanine-cytosine duplex + H2O -> ?; Bacillus subtilis [Redrejo-Rodriguez 2016]
- 3'-end 3'-dAMP-labeled alpha-anomeric 2'-deoxyadenosine-thymidine duplex + H2O -> ? (low efficiency); Bacillus subtilis [Redrejo-Rodriguez 2016]
- 3'-end 3'-dAMP-labeled tetrahydrofuran-T duplex + H2O -> ?; Bacillus subtilis [Redrejo-Rodriguez 2016]
- 3'-end 3'-dAMP-labeled uracil-guanine duplex + H2O -> ?; Bacillus subtilis [Redrejo-Rodriguez 2016]
- 3'-end 3'-dAMP-labeled urea-thymidine duplex + H2O -> ?; Bacillus subtilis [Redrejo-Rodriguez 2016]
- 3'-sticky-ended double-strand DNA + H2O -> 3'-blunt-ended double-strand DNA + nucleoside 5'-monophosphate; Escherichia coli [Phillips 1988]
- 5 mC-G duplex + H2O -> ?; Bacillus subtilis [Redrejo-Rodriguez 2016]
- 5 ohmC-G duplex + H2O -> ?; Bacillus subtilis [Redrejo-Rodriguez 2016]
- damaged DNA + H2O -> ? (requirement of the Mre11 complex and exonuclease 1, playing overlapping roles, for activation of the Mec1 signaling pathway, Mre11 and Exo1 collaborate in producing long single-stranded DNA tails at double-strand breaks of DNA and promote Mec1 association with the double-strand break, Mre11 and Exo1 contribute to the activation of the replication checkpoint pathway, modeling of complex activity); Saccharomyces cerevisiae [Nakada 2004]
- DNA containing double Holliday junctions + H2O -> ?; Homo sapiens [Keijzers 2018]
- DNA containing mismatches + H2O -> ? (the enzyme is involved in mismatch repair and participates directly in somatic hypermutation and class-switch recombination); Mus musculus [Bardwell 2004]
- double stranded DNA containing mismatches + H2O -> ?; Homo sapiens, Saccharomyces cerevisiae [Keijzers 2018, Wang 2018]
- gapped DNA containing mismatches + H2O -> ?; Homo sapiens [Keijzers 2018]
- nicked circular single stranded DNA containing mismatches + H2O -> ?; Saccharomyces cerevisiae [Wang 2018]
- nicked DNA containing mismatches + H2O -> ?; Homo sapiens, Saccharomyces cerevisiae, Human alphaherpesvirus 1 [Keijzers 2016, Goellner 2015, Keijzers 2018, Lawler 2018]
- nicked DNA containing mismatches -> ? (the enzyme is part of the mismatch repair machinery, MMR, the replication factors PCNA and RFC, and Ku70/80 modulate the directionality of the enzyme-mediated excision in DNA mismatch repair, complex components and reaction process, overview); Homo sapiens [Surtees 2004]
- nicked double stranded DNA containing mismatches + H2O -> ?; Saccharomyces cerevisiae [Wang 2018]
- single-stranded oligodeoxyribonucleotide + H2O -> single-stranded oligodeoxyribonucleotide + nucleoside 5'-monophosphate; Escherichia coli, Homo sapiens [Phillips 1987, Genschel 2000, Brody 1985, Keijzers 2016]
- single-stranded oligodeoxyribonucleotide + H2O -> single-stranded oligodeoxyribonucleotide + nucleoside 5'-monophosphate (E. coli exonuclease I, III and V are required for stable maintenance of ColE1-related plasmids); Escherichia coli [Bassett 1984]
- single-stranded oligodeoxyribonucleotide + H2O -> single-stranded oligodeoxyribonucleotide + nucleoside 5'-monophosphate (implicated in DNA repair and recombination pathways); Escherichia coli [Phillips 1988]
- single-stranded oligodeoxyribonucleotide + H2O -> single-stranded oligodeoxyribonucleotide + nucleoside 5'-monophosphate (inactivation of exonuclease I diverts most of plasmid replication activity from circular monomer production to synthesis of linear multimers); Escherichia coli [Silberstein 1987]
- single-stranded oligodeoxyribonucleotide + H2O -> single-stranded oligodeoxyribonucleotide + nucleoside 5'-monophosphate (nucleic acid binding requires two distinct recognition sites in oligodeoxyribonucleotides); Escherichia coli [Brody 1991, Brody 1986]
- single-stranded polydeoxyribonucleotide + H2O -> single-stranded oligodeoxynucleotide + nucleoside 5'-monophosphate; Escherichia coli [Prasher 1983, Mackay 1974, Ray 1974, Yajko 1974, Lehman 1966, Lehman 1964]
- ssDNA + H2O -> ?; Homo sapiens [Keijzers 2016]
- ssDNA + H2O -> ? (TTHB178 possesses 3'5'-ssExo activity that degrades ssDNAs containing deaminated and methylated bases, but not ssDNA containing oxidized bases or abasic sites. The enzyme functions in various DNA repair systems in cooperation with or independently of RecJ); Thermus thermophilus, Thermus thermophilus HB8 / ATCC 27634 / DSM 579 [Shimada 2010]

Substrates and products:
- a radiolabelled DNA oligonucleotide substrate or a linearized plasmid both containing 3'-overhangs are the preferred substrate for EXO1 in vitro. Pre-incubation of CtIP with either blunt-ended or 5'-overhang substrates facilitated processing by EXO1, which does not occur when the proteins are added in the reverse order; Homo sapiens [Eid 2010]
- binding between PCNA and hEXO1 peptides p22 (aa 783-804) and p16 (aa 498-513) and isothermal titration calorimetry, overview; Homo sapiens [Liberti 2011]
- exonuclease I digests single-stranded DNA in the 3'-5' direction in a highly processive manner. The interactions at the anchor site, which involve all three domains of the enzyme protein and three consecutive nucleotides of the ssDNA; Escherichia coli [Korada 2013]
- hEXO1 exhibits both flap endonucleolytic cleavage activity and exonucleolytic activity on the substrates carrying a duplex region or a duplex region interrupted by a (CTG)8 repeat, but not on the substrate in which a (CGG)6 repeat interrupted the duplex; Homo sapiens [Vallur 2010a]
- no activity against ssRNA and dsDNA is observed; Thermus thermophilus, Thermus thermophilus HB8 / ATCC 27634 / DSM 579 [Shimada 2010]
- no endonuclease activity with either ssDNA or dsDNA; Pyrococcus furiosus [Tori 2013]
- robust cleavage of transcribed G-rich DNA sequences with potential to form G loops and G4 DNA. Predicted immunoglobulin switch recombination intermediates are substrates for both exonucleolytic and 5' flap endonucleolytic cleavage; Homo sapiens [Vallur 2008]
- self-assembling peptide EAK-oligodeoxynucleotide aggregates generated with EAK16IV at pH 4 are not degraded by exonuclease I even after 90 min. Fl-dC16-Rh complexed with EAK16IV at pH 4 shows significant nuclease resistance against exonuclease I. Aggregates prepared with EAK16IV and Fl-dC16-Rh at pH 4 protect Fl-dC16-Rh against nuclease degradation even after being incubated at pH 9.5 for 2 h. Centrifuging the EAK16IV-oligodeoxynucleotide solution immediately after sample preparation results in the loss of this nuclease protection. If the solution of EAK-oligodeoxynucleotide aggregates is centrifuged 24 h after sample preparation, the nuclease protection afforded by the EAK16IVoligodeoxynucleotide aggregates to the oligodeoxynucleotide is maintained even after being subject to a 10fold dilution and up to 4 rounds of centrifugation over 4 days; Escherichia coli [Wang 2008]
- substrate is radiolabeled 5' recessed DNA, interactions between the hExo1 protein and DNA substrate, overview; Homo sapiens [Orans 2011]
- the enzyme has a modest endonuclease or 5' flap activity; Homo sapiens [Keijzers 2015]
- the enzyme is DNA single-strand-specific; Escherichia coli [Surtees 2004]
- the enzyme is associated to Mlh1; Mus musculus [Bardwell 2004]
- the yeast two-hybrid system is employed to define regions of intermolecular interaction between small subunit DP1, large subunit DP2, and proliferating cell nuclear antigen PCNA. Intra- and intermolecular interactions between these domains are verified by using surface plasmon resonance; Pyrococcus horikoshii [Tang 2004]
- 3'-end-labeled dsDNA + H2O -> ?; Homo sapiens [Nimonkar 2008]
- 42mer double stranded DNA containing mismatches + H2O -> ? (the enzyme has a strong capacity for degrading double stranded DNA); Homo sapiens [Keijzers 2015]
- 5'-end-labeled dsDNA + H2O -> ?; Homo sapiens [Nimonkar 2008]
- 5'-fluorescein-TTTTTTTTTTTTTTTTTTTTTTTTT-3' + H2O -> ?; Pyrococcus horikoshii, Pyrococcus horikoshii DSM 12428 [Miyazono 2014]
- 5'-strand DNA + H2O -> ?; Saccharomyces cerevisiae [Zhu 2008]
- 6-FAM-labeled double stranded DNA containing mismatches + H2O -> ?; Human alphaherpesvirus 1 [Lawler 2018]
- 6-FAM-labeled RNA-DNA hairpin containing mismatches + H2O -> ?; Human alphaherpesvirus 1 [Lawler 2018]
- biotinylated single-stranded 56mer polynucleotide + H2O -> ? (3'-fluorescent-labeled substrate attached to streptavidin-coated reaction microspheres via a biotin linker); Homo sapiens [Werner 2005]
- damaged DNA + H2O -> ? (the enzyme possesses 5' to 3' exonuclease activity and acts in the Mre11 complex producing long single-stranded DNA tails at double-strand breaks of DNA); Saccharomyces cerevisiae [Nakada 2004]
- DNA containing mismatches + H2O -> ? (the enzyme is involved in mismatch repair); Mus musculus [Bardwell 2004]
- dsDNA + H2O -> ? (the enzyme degrades both single-stranded (ss) and double-stranded (ds) DNA at similar rates in vitro at temperatures of physiological relevance. No difference is found in the cleavage of 3'-recessive, 3'-protruding and blunt-ended DNA duplexes at these temperatures. A single-stranded nick in duplex DNA is less readily employed by the enzyme to initiate cleavage than a free 3' end. At lower temperatures, Sso polB1 cleavs ssDNA more efficiently than dsDNA); Saccharolobus solfataricus, Saccharolobus solfataricus P2 [Lou 2004]
- forked and nicked dsDNA containing mismatches + H2O -> ? (the enzyme preferentially cleaves one nucleotide inwards in a double stranded region of a forked and nicked DNA flap substrates); Homo sapiens [Keijzers 2015]
- mismatched DNA + H2O -> ? (the enzyme shows 5' to 3' exonuclease activity); Saccharomyces cerevisiae [Cotta-Ramusino 2005]
- nicked DNA containing mismatches -> ? (the enzyme is DNA single-strand-specific, replication factors PCNA and RFC determine the enzyme reaction direction of 3' to 5' of EXOI, while WRN is modulated by Ku70/80, mechanism); Homo sapiens [Surtees 2004]
- oligonucleotide (polydA)4 + H2O -> ?; Escherichia coli [Brody 1986]
- oligonucleotide (polydT)(polydA)(polydT)(polydA) + H2O -> ?; Escherichia coli [Brody 1985]
- pdTpS-dApdTpS-dA + H2O -> ? (catalyzes the hydrolysis of chiral phosphothioate diesters with inversion of configuration at phosphorus); Escherichia coli [Brody 1985]
- single-stranded DNA + H2O -> ?; Escherichia coli [Lu 2009]
- single-stranded DNA + H2O -> ? (3'-5' exonuclease activity, degrades both single-stranded DNA and double-stranded DNA at similar rates); Saccharolobus solfataricus, Saccharolobus solfataricus P2 [Lou 2003]
- single-stranded DNA + H2O -> ? (the enzyme continuously degrades its substrate so that the DNA does not extend on both sides of the groove); Escherichia coli [Breyer 2000]
- single-stranded methylphosphonate 13-oligodeoxythymidylate + H2O -> single-stranded methylphosphonate 13-oligodeoxythymidylate + thymidine 5'-monophosphate (product: degradation of methylphosphonate 13-(dT)16-mers from 15-mers to 6-mers, mainly yielded to 9-mers); Escherichia coli [Brody 1991]
- single-stranded oligodeoxyadenylate + H2O -> single-stranded oligodeoxyadenylate + adenosine 5'-monophosphate ((dA)16-mers; product: degradation of (dA)16-mers from 15-mers to 6-mers, mainly degraded to 9-mers); Escherichia coli [Brody 1991]
- single-stranded oligodeoxyadenylate + H2O -> single-stranded oligodeoxyadenylate + adenosine 5'-monophosphate (product: mainly degraded to 9-mers); Escherichia coli [Brody 1986]
- single-stranded oligodeoxycytidylate + H2O -> single-stranded oligodeoxycytidylate + cytidyl 5'-monophosphate (product: degradation of p(dC) polymers to products from 10-mers to 6-mers, mainly degraded to 8-mers); Escherichia coli [Brody 1986]
- single-stranded oligodeoxyribonucleotide + H2O -> single-stranded oligodeoxyribonucleotide + nucleoside 5'-monophosphate; Escherichia coli [Phillips 1988, Brody 1986, Lehman 1964]
- single-stranded oligodeoxyribonucleotide + H2O -> single-stranded oligodeoxyribonucleotide + nucleoside 5'-monophosphate (excises the DNA at every two nucleotides from the 3' to 5' direction. The enzyme needs to grasp a 46 nt-long DNA strand to express its nucleolytic activity. The homo dT 30 nt-long homooligomer is the most preferable substrate for PfuExo I); Pyrococcus furiosus [Tori 2013]
- single-stranded oligodeoxyribonucleotide + H2O -> single-stranded oligodeoxyribonucleotide + nucleoside 5'-monophosphate (product: degradation of p(dNT)18-mers from 10-mers to 7-mers); Escherichia coli [Brody 1991]
- single-stranded oligodeoxyribonucleotide + H2O -> single-stranded oligodeoxyribonucleotide + nucleoside 5'-monophosphate (quadruplex-forming and a non-quadruplex-forming oligomer as substrates.The formation of quadruplex in the oligomer inhibits its hydrolysis and quadruplex stabilization enhances the inhibition); Escherichia coli [Yao 2007]
- single-stranded oligodeoxyribonucleotide + H2O -> single-stranded oligodeoxyribonucleotide + nucleoside 5'-monophosphate (the single-stranded DNA substrate is more sensitive than the double stranded substrate. The polymerase and exonuclease domains in the family B DNA polymerases are functionally interdependent); Pyrococcus furiosus [Komori 2000]
- single-stranded oligodeoxythymidylate + H2O -> single-stranded oligodeoxythymidylate + thymidine 5'-monophosphate ((dT)16-mers; product: degradation of (dT)16-mers from 15-mers to 4-mers, mainly degraded to 9-mers); Escherichia coli [Brody 1991]
- single-stranded oligodeoxythymidylate + H2O -> single-stranded oligodeoxythymidylate + thymidine 5'-monophosphate (product: mainly degraded to 9-mers); Escherichia coli [Brody 1986]
- ssDNA + H2O -> ?; Escherichia coli [Lu 2008]

References:
[Brody 1991] Brody, R.S. Nucleotide positions responsible for the processivity of the reaction of exonuclease I with oligodeoxyribonucleotides (1991), Biochemistry, 30, 7072-7080.
[Phillips 1988] Phillips, G.J.; Prasher, D.C.; Kushner, S.R. Physical and biochemical characterization of cloned sbcB and xonA mutations from Escherichia coli K-12 (1988), J. Bacteriol., 170, 2089-2094.
[Phillips 1987] Phillips, G.J.; Kushner, S.R. Determination of the nucleotide sequence for the exonuclease I structural gene (sbcB) of Escherichia coli K12 (1987), J. Biol. Chem., 262, 455-459.
[Genschel 2000] Genschel, J.; Curth, U.; Urbanke, C. Interaction of E. coli single-stranded DNA binding protein (SSB) with exonuclease I. The carboxy-terminus of SSB is the recognition site for the nuclease (2000), Biol. Chem., 381, 183-192.
[Silberstein 1987] Silberstein, Z.; Cohen, A. Synthesis of linear multimers of OriC and pBR322 derivatives in Escherichia coli K-12: Role of recombination and replication functions (1987), J. Bacteriol., 169, 3131-3137.
[Brody 1986] Brody, R.S.; Doherty, K.G.; Zimmermann, P.D. Processivity and kinetics of the reaction of exonuclease I from Escherichia coli with polydeoxyribonucleotides (1986), J. Biol. Chem., 261, 7136-7143.
[Brody 1985] Brody, R.S.; Doherty, K.G. Stereochemical course of hydrolysis of DNA by exonuclease I from Escherichia coli (1985), Biochemistry, 24, 2072-2076.
[Bassett 1984] Bassett, C.L.; Kushner, S.R. Exonucleases I, III, and V are required for stability of ColE1-related plasmids in Escherichia coli (1984), J. Bacteriol., 157, 661-664.
[Prasher 1983] Prasher, D.C.; Conarro L.; Kushner, S.R. Amplification and purification of exonuclease I from Escherichia coli (1983), J. Biol. Chem., 2558, 6340-6343.
[Mackay 1974] Mackay, V.; Linn, S. Molecular structure of exonuclease I from Escherichia coli B (1974), Biochim. Biophys. Acta, 349, 131-134.
[Ray 1974] Ray, R.K.; Reuben, R.; Molineux, I.; Gefter, M. The purification of exonuclease I from Escherichia coli by affinity chromatography (1974), J. Biol. Chem., 249, 5379-5381.
[Yajko 1974] Yajko, D.M.; Valentine, M.C.; Weiss, B. Mutants of Escherichia coli with altered deoxyribonucleases. II. Isolation and characterization of mutants for exonuclease I (1974), J. Mol. Biol., 85, 323-342.
[Lehman 1966] Lehman, I.R. Exonuclease I (phosphodiesterase) (I) from Escherichia coli (1966), Procedures in Nucleic Acid Research (Cantoni, G. L. , Davies, D. R. , eds. ), , 203-211.
[Lehman 1964] Lehman, I.R.; Nussbaum, A.L. The deoxyribonucleases of Escherichia coli. V. On the specificity of exonuclease I (phosphodiesterase) (1964), J. Biol. Chem., 239, 2628-2636.
[Viswanathan 2001] Viswanathan, M.; Burdett, V.; Baitinger, C.; Modrich, P.; Lovett, S.T. Redundant exonuclease involvement in Escherichia coli methyl-directed mismatch repair (2001), J. Biol. Chem., 276, 31053-31058.
[Schmutte 2001] Schmutte, C.; Sadoff, M.M.; Shim, K.S.; Acharya, S.; Fishel, R. The interaction of DNA mismatch repair proteins with human exonuclease I (2001), J. Biol. Chem., 276, 33011-33018.
[Breyer 2000] Breyer, W.A.; Matthews, B.W. Structure of Escherichia coli exonuclease I suggests how processivity is achieved (2000), Nat. Struct. Biol., 7, 1125-1128.
[Feschenko 2003] Feschenko, V.V.; Rajman, L.A.; Lovett, S.T. Stabilization of perfect and imperfect tandem repeats by single-strand DNA exonucleases (2003), Proc. Natl. Acad. Sci. USA, 100, 1134-1139.
[Burdett 2001] Burdett, V.; Baitinger, C.; Viswanathan, M.; Lovett, S.T.; Modrich, P. In vivo requirement for RecJ, ExoVII, ExoI, and ExoX in methyl-directed mismatch repair (2001), Proc. Natl. Acad. Sci. USA, 98, 6765-6770.
[Werner 2005] Werner, J.H.; Cai, H.; Keller, R.A.; Goodwin, P.M. Exonuclease I hydrolyzes DNA with a distribution of rates (2005), Biophys. J., 88, 1403-1412.
[El-Shemerly 2005] El-Shemerly, M.; Janscak, P.; Hess, D.; Jiricny, J.; Ferrari, S. Degradation of human exonuclease 1b upon DNA synthesis inhibition (2005), Cancer Res., 65, 3604-3609.
[Surtees 2004] Surtees, J.A.; Alani, E. Replication factors license exonuclease I in mismatch repair (2004), Mol. Cell, 15, 164-166.
[Cotta-Ramusino 2005] Cotta-Ramusino, C.; Fachinetti, D.; Lucca, C.; Doksani, Y.; Lopes, M.; Sogo, J.; Foiani, M. Exo1 processes stalled replication forks and counteracts fork reversal in checkpoint-defective cells (2005), Mol. Cell, 17, 153-159.
[Nakada 2004] Nakada, D.; Hirano, Y.; Sugimoto, K. Requirement of the Mre11 complex and exonuclease 1 for activation of the Mec1 signaling pathway (2004), Mol. Cell. Biol., 24, 10016-10025.
[Bardwell 2004] Bardwell, P.D.; Woo, C.J.; Wei, K.; Li, Z.; Martin, A.; Sack, S.Z.; Parris, T.; Edelmann, W.; Scharff, M.D. Altered somatic hypermutation and reduced class-switch recombination in exonuclease 1-mutant mice (2004), Nat. Immunol., 5, 224-229.
[Busam 2008] Busam, R.D. Structure of Escherichia coli exonuclease I in complex with thymidine 5-monophosphate (2008), Acta Crystallogr. Sect. D, 64, 206-210.
[Tran 2007] Tran, P.T.; Fey, J.P.; Erdeniz, N.; Gellon, L.; Boiteux, S.; Liskay, R.M. A mutation in EXO1 defines separable roles in DNA mismatch repair and post-replication repair (2007), DNA Repair, 6, 1572-1583.
[Hersh 2006] Hersh, M.N.; Morales, L.D.; Ross, K.J.; Rosenberg, S.M. Single-strand-specific exonucleases prevent frameshift mutagenesis by suppressing SOS induction and the action of DinB/DNA polymerase IV in growing cells (2006), J. Bacteriol., 188, 2336-2342.
[Misra 2006] Misra, H.S.; Khairnar, N.P.; Kota, S.; Shrivastava, S.; Joshi, V.P.; Apte, S.K. An exonuclease I-sensitive DNA repair pathway in Deinococcus radiodurans: a major determinant of radiation resistance (2006), Mol. Microbiol., 59, 1308-1316.
[Yao 2007] Yao, Y.; Wang, Q.; Hao, Y.; Tan, Z. An exonuclease I hydrolysis assay for evaluating G-quadruplex stabilization by small molecules (2007), Nucleic Acids Res., 35, e68/1-e68/9.
[El-Shemerly 2008] El-Shemerly, M.; Hess, D.; Pyakurel, A.K.; Moselhy, S.; Ferrari, S. ATR-dependent pathways control hEXO1 stability in response to stalled forks (2008), Nucleic Acids Res., 36, 511-519.
[Furukawa 2008] Furukawa, T.; Imamura, T.; Kitamoto, H.K.; Shimada, H. Rice exonuclease-1 homologue, OsEXO1, that interacts with DNA polymerase lambda and RPA subunit proteins, is involved in cell proliferation (2008), Plant Mol. Biol., 66, 519-531.
[Ramirez-Santos 2009] Ramirez-Santos, J.; Garcia-Mata, V.; Poggio, S.; Camarena, L.; Gomez-Eichelmann, M.C. Role of single-strand DNA 3-5 exonuclease ExoI and nuclease SbcCD in stationary-phase mutation in Escherichia coli K-12 (2009), Arch. Microbiol., 191, 185-190.
[Yang 2008] Yang, X.; Meng, X.; Li, B.; Chen, Z.; Zhao, D.; Tan, X.; Yu, Q. Inhibition of in vitro amplification of targeted DNA fragment and activity of exonuclease I by a fullerene-oligonucleotide conjugate (2008), Biologicals, 36, 223-226.
[Wang 2008] Wang, M.; Adikane, H.V.; Duhamel, J.; Chen, P. Protection of oligodeoxynucleotides against nuclease degradation through association with self-assembling peptides (2008), Biomaterials, 29, 1099-1108.
[Zhu 2008] Zhu, Z.; Chung, W.H.; Shim, E.Y.; Lee, S.E.; Ira, G. Sgs1 helicase and two nucleases Dna2 and Exo1 resect DNA double-strand break ends (2008), Cell, 134, 981-994.
[Segurado 2008] Segurado, M.; Diffley, J.F. Separate roles for the DNA damage checkpoint protein kinases in stabilizing DNA replication forks (2008), Genes Dev., 22, 1816-1827.
[Dherin 2009] Dherin, C.; Gueneau, E.; Francin, M.; Nunez, M.; Miron, S.; Liberti, S.E.; Rasmussen, L.J.; Zinn-Justin, S.; Gilquin, B.; Charbonnier, J.B.; Boiteux, S. Characterization of a highly conserved binding site of Mlh1 required for exonuclease I-dependent mismatch repair (2009), Mol. Cell. Biol., 29, 907-918.
[Vallur 2008] Vallur, A.C.; Maizels, N. Activities of human exonuclease 1 that promote cleavage of transcribed immunoglobulin switch regions (2008), Proc. Natl. Acad. Sci. USA, 105, 16508-16512.
[Nimonkar 2008] Nimonkar, A.V.; Ozsoy, A.Z.; Genschel, J.; Modrich, P.; Kowalczykowski, S.C. Human exonuclease 1 and BLM helicase interact to resect DNA and initiate DNA repair (2008), Proc. Natl. Acad. Sci. USA, 105, 16906-16911.
[Lu 2008] Lu, D.; Keck, J.L. Structural basis of Escherichia coli single-stranded DNA-binding protein stimulation of exonuclease I (2008), Proc. Natl. Acad. Sci. USA, 105, 9169-9174.
[Klapacz 2009] Klapacz, J.; Meira, L.B.; Luchetti, D.G.; Calvo, J.A.; Bronson, R.T.; Edelmann, W.; Samson, L.D. O6-methylguanine-induced cell death involves exonuclease 1 as well as DNA mismatch recognition in vivo (2009), Proc. Natl. Acad. Sci. USA, 106, 576-581.
[Lu 2009] Lu, D.; Windsor, M.A.; Gellman, S.H.; Keck, J.L. Peptide inhibitors identify roles for SSB C-terminal residues in SSB/exonuclease I complex formation (2009), Biochemistry, 48, 6764-6771.
[Shimada 2010] Shimada, A.; Masui, R.; Nakagawa, N.; Takahata, Y.; Kim, K.; Kuramitsu, S.; Fukui, K. A novel single-stranded DNA-specific 3'-5' exonuclease, Thermus thermophilus exonuclease I, is involved in several DNA repair pathways (2010), Nucleic Acids Res., 38, 5692-5705.
[Orans 2011] Orans, J.; McSweeney, E.A.; Iyer, R.R.; Hast, M.A.; Hellinga, H.W.; Modrich, P.; Beese, L.S. Structures of human exonuclease 1 DNA complexes suggest a unified mechanism for nuclease family (2011), Cell, 145, 212-223.
[Nakai 2011] Nakai, W.; Westmoreland, J.; Yeh, E.; Bloom, K.; Resnick, M.A. Chromosome integrity at a double-strand break requires exonuclease 1 and MRX (2011), DNA Repair, 10, 102-110.
[Keelagher 2011] Keelagher, R.E.; Cotton, V.E.; Goldman, A.S.; Borts, R.H. Separable roles for exonuclease I in meiotic DNA double-strand break repair (2011), DNA Repair, 10, 126-137.
[Liberti 2011] Liberti, S.E.; Andersen, S.D.; Wang, J.; May, A.; Miron, S.; Perderiset, M.; Keijzers, G.; Nielsen, F.C.; Charbonnier, J.B.; Bohr, V.A.; Rasmussen, L.J. Bi-directional routing of DNA mismatch repair protein human exonuclease 1 to replication foci and DNA double strand breaks (2011), DNA Repair, 10, 73-86.
[Eid 2010] Eid, W.; Steger, M.; El-Shemerly, M.; Ferretti, L.P.; Pena-Diaz, J.; Koenig, C.; Valtorta, E.; Sartori, A.A.; Ferrari, S. DNA end resection by CtIP and exonuclease 1 prevents genomic instability (2010), EMBO Rep., 11, 962-968.
[Vallur 2010a] Vallur, A.C.; Maizels, N. Complementary roles for exonuclease 1 and Flap endonuclease 1 in maintenance of triplet repeats (2010), J. Biol. Chem., 285, 28514-28519.
[Bahmed 2011] Bahmed, K.; Seth, A.; Nitiss, K.C.; Nitiss, J.L. End-processing during non-homologous end-joining: a role for exonuclease 1 (2011), Nucleic Acids Res., 39, 970-978.
[Vallur 2010b] Vallur, A.C.; Maizels, N. Distinct activities of exonuclease 1 and flap endonuclease 1 at telomeric g4 DNA (2010), PLoS ONE, 5, e8908.
[Sertic 2011] Sertic, S.; Pizzi, S.; Cloney, R.; Lehmann, A.R.; Marini, F.; Plevani, P.; Muzi-Falconi, M. Human exonuclease 1 connects nucleotide excision repair (NER) processing with checkpoint activation in response to UV irradiation (2011), Proc. Natl. Acad. Sci. USA, 108, 13647-13652.
[Lou 2004] Lou, H.; Duan, Z.; Sun, T.; Huang, L. Cleavage of double-stranded DNA by the intrinsic 3-5 exonuclease activity of DNA polymerase B1 from the hyperthermophilic archaeon Sulfolobus solfataricus at high temperature (2004), FEMS Microbiol. Lett., 231, 111-117.
[Tori 2013] Tori, K.; Ishino, S.; Kiyonari, S.; Tahara, S.; Ishino, Y. A novel single-strand specific 3'-5' exonuclease found in the hyperthermophilic archaeon, Pyrococcus furiosus (2013), PLoS One, 8, e58497.
[Komori 2000] Komori, K.; Ishino, Y. Functional interdependence of DNA polymerizing and 3-->5 exonucleolytic activities in Pyrococcus furiosus DNA polymerase I (2000), Protein Eng., 13, 41-47.
[Lou 2003] Lou, H.; Duan, Z.; Huo, X.; Huang, L. Modulation of hyperthermophilic DNA polymerase activity by archaeal chromatin proteins (2003), J. Biol. Chem., 279, 127-132.
[Miyazono 2014] Miyazono, K.I.; Tsutsumi, K.; Ishino, Y.; Tanokura, M. Expression, high-pressure refolding, purification, crystallization and preliminary X-ray analysis of a novel single-strand-specific 3'-5' exonuclease PhoExo I from Pyrococcus horikoshii OT3 (2014), Acta Crystallogr. Sect. F, 70, 1076-1079.
[Korada 2013] Korada, S.K.; Johns, T.D.; Smith, C.E.; Jones, N.D.; McCabe, K.A.; Bell, C.E. Crystal structures of Escherichia coli exonuclease I in complex with single-stranded DNA provide insights into the mechanism of processive digestion (2013), Nucleic Acids Res., 41, 5887-5897.
[Tang 2004] Tang, X.; Shen, Y.; Matsui, E.; Matsui, I. Domain topology of the DNA polymerase D complex from a hyperthermophilic archaeon Pyrococcus horikoshii (2004), Biochemistry, 43, 11818-11827 .
[Redrejo-Rodriguez 2016] Redrejo-Rodriguez, M.; Vigouroux, A.; Mursalimov, A.; Grin, I.; Alili, D.; Koshenov, Z.; Akishev, Z.; Maksimenko, A.; Bissenbaev, A.; Matkarimov, B.; Saparbaev, M.; Ishchenko, A.; Morera, S. Structural comparison of AP endonucleases from the exonuclease III family reveals new amino acid residues in human AP endonuclease 1 that are involved in incision of damaged DNA (2016), Biochimie, 128-129, 20-33 .
[Keijzers 2015] Keijzers, G.; Bohr, V.A.; Rasmussen, L.J. Human exonuclease 1 (EXO1) activity characterization and its function on flap structures (2015), Biosci. Rep., 35, e00206 .
[Keijzers 2016] Keijzers, G.; Liu, D.; Rasmussen, L. Exonuclease 1 and its versatile roles in DNA repair (2016), Crit. Rev. Biochem. Mol. Biol., 51, 440-451 .
[Goellner 2015] Goellner, E.M.; Putnam, C.D.; Kolodner, R.D. Exonuclease 1-dependent and independent mismatch repair (2015), DNA Repair, 32, 24-32 .
[Keijzers 2018] Keijzers, G.; Bakula, D.; Petr, M.A.; Madsen, N.G.K.; Teklu, A.; Mkrtchyan, G.; Osborne, B.; Scheibye-Knudsen, M. Human exonuclease 1 (EXO1) regulatory functions in DNA replication with putative roles in cancer (2018), Int. J. Mol. Sci., 20, E74 .
[Wang 2018] Wang, W.; Daley, J.M.; Kwon, Y.; Xue, X.; Krasner, D.S.; Miller, A.S.; Nguyen, K.A.; Williamson, E.A.; Shim, E.Y.; Lee, S.E.; Hromas, R.; Sung, P. A DNA nick at Ku-blocked double-strand break ends serves as an entry site for exonuclease 1 (Exo1) or Sgs1-Dna2 in long-range DNA end resection (2018), J. Biol. Chem., 293, 17061-17069 .
[Lawler 2018] Lawler, J.L.; Mukherjee, P.; Coen, D.M. Herpes simplex virus 1 DNA polymerase RNase H activity acts in a 3'-to-5' direction and is dependent on the 3'-to-5' exonuclease active site (2018), J. Virol., 92, e01813-17 .